Automatic matches of the figure's words to Homo sapiens gene names (unchecked): SMAD4, IFNG, SMAD6, SMAD7, RBX1, CUL1, THBS1, SKP1, LTBP1, TGFBR1, RHOA, FST, PITX2, NODAL

Caption: KEGG pathway map for genes in the three modules. The dark box indicates the differentially expressed genes.
Paper: Marker Gene Screening for Human Mesenchymal Stem Cells in Early Osteogenic Response to Bone Morphogenetic Protein 6 with DNA Microarray. Shien Zou, et al. Genet Test Mol Biomarkers. 2013 Aug;17(8):641-645. PMC3732412, F3
Pathway figure: KEGG pathway map for genes in the three modules
